RARS2 (Homo sapiens): relations recorded in HumanCyc
These relations were computed from reaction records, so a cited paper may support only one of the underlying steps.

RARS2 catalyses a step that follows the step catalysed by ADPRH; ASL [PMID 6784763]; SLC3A2; SLC7A5; SLC7A6.
RARS2 catalyses a step that precedes the step catalysed by AK1; AK2; AK3 [PMID 218813, 17847012]; AK4; AK5 [PMID 10215863]; AK7; AK8; AMPD1; AMPD2 [PMID 7646062, 15646034]; AMPD3; NT5C1A [PMID 8967393, 11133996]; NT5C1B; NT5C2; NT5C3A; NT5E.